MNXR123207: RXN0-5131.c

Reaction: an insertion sequence element IS30 (MNXM18738) = an insertion sequence IS30 with integrated transposon (MNXM18739)
Not balanced or not checked.
Compounds:
- an insertion sequence element IS30 (MNXM18738; metacycM:IS30-Insertion-Sequences)
- an insertion sequence IS30 with integrated transposon (MNXM18739; metacycM:IS30-with-Integrated-Transposon)
EC numbers: 2.7.7; 2.7.7.-

The same reaction in each source database:
- MetaCyc RXN0-5131: an insertion sequence element IS30 = an insertion sequence IS30 with integrated transposon
- ModelSEED rxn26122 (RXN0-5131.c): IS30-Insertion-Sequences = IS30-with-Integrated-Transposon
